# EIF4G2 (eukaryotic translation initiation factor 4 gamma 2)

Organism: Homo sapiens
Source: PhosphoSitePlus regulatory sites

Modified sites with a known effect (1):
- T508 phosphorylation: AQPPRTQtPPLGQTP | function: molecular association, regulation | process: translation, induced | protein binding: eIF2-beta (induced) | note: during mitosis | PMID 29530922

Protein type: RNA-binding; Translation; Translation initiation
UniProt: P78344
